TRIM72: pathway-derived functional interactions
Reactome functional interaction network. Organism: Homo sapiens.

- TRIM72 is functionally linked, without direction, to [same complex, shared input] ANXA1, ANXA2, ANXA6, CAV3, DYSF.